phosphoglycerate mutase (2,3-diphosphoglycerate-dependent)
Rhea reaction RHEA:15901 (part 2 of 4)

Enzyme classification: EC 5.4.2.11, phosphoglycerate mutase (2,3-diphosphoglycerate-dependent); EC 5.4.2.12, phosphoglycerate mutase (2,3-diphosphoglycerate-independent)
Equation: (2R)-2-phosphoglycerate = (2R)-3-phosphoglycerate
Left side:
- (2R)-2-phosphoglycerate [2-phosphonato-D-glycerate(3−)]: CHEBI:58289; formula C3H4O7P, charge -3; SMILES O=C([O-])[C@@H](CO)OP(=O)([O-])[O-]
Right side:
- (2R)-3-phosphoglycerate [3-phosphonato-D-glycerate(3−)]: CHEBI:58272; formula C3H4O7P, charge -3; SMILES O=C([O-])[C@H](O)COP(=O)([O-])[O-]
Reaction SMILES (left to right): O=C([O-])[C@@H](CO)OP(=O)([O-])[O-]>>O=C([O-])[C@H](O)COP(=O)([O-])[O-]
Status: approved, chemically balanced.
Gene Ontology function: GO:0004619 phosphoglycerate mutase activity
Cross-references: Reactome R-HSA-71445.6; Reactome R-HSA-71654.6; EcoCyc 3PGAREARR-RXN; MetaCyc 3PGAREARR-RXN; KEGG R01518

- Clostridium beijerinckii (strain ATCC 51743 / NCIMB 8052) (Clostridium acetobutylicum): gpmI, 2,3-bisphosphoglycerate-independent phosphoglycerate mutase (A6LR07; by sequence model); gpmA, 2,3-bisphosphoglycerate-dependent phosphoglycerate mutase (A6LUA1; by sequence model)
- Clostridium botulinum (strain ATCC 19397 / Type A): gpmI, 2,3-bisphosphoglycerate-independent phosphoglycerate mutase (A7FQN9; by sequence model)
- Clostridium botulinum (strain Langeland / NCTC 10281 / Type F): gpmI, 2,3-bisphosphoglycerate-independent phosphoglycerate mutase (A7G9Y2; by sequence model)
- Clostridium kluyveri (strain ATCC 8527 / DSM 555 / NBRC 12016 / NCIMB 10680 / K1): gpmI, 2,3-bisphosphoglycerate-independent phosphoglycerate mutase (A5N2N6; by sequence model)
- Clostridium novyi (strain NT): gpmI, 2,3-bisphosphoglycerate-independent phosphoglycerate mutase (A0PYP3; by sequence model)
- Clostridium perfringens (strain 13 / Type A): gpmI, 2,3-bisphosphoglycerate-independent phosphoglycerate mutase (Q8XKU2; by sequence model)
- Clostridium perfringens (strain ATCC 13124 / DSM 756 / JCM 1290 / NCIMB 6125 / NCTC 8237 / Type A): gpmI, 2,3-bisphosphoglycerate-independent phosphoglycerate mutase (Q0TQY9; by sequence model)
- Clostridium perfringens (strain SM101 / Type A): gpmI, 2,3-bisphosphoglycerate-independent phosphoglycerate mutase (Q0STD7; by sequence model)
- Clostridium tetani (strain Massachusetts / E88): gpmI, 2,3-bisphosphoglycerate-independent phosphoglycerate mutase (Q898R1; by sequence model)
- Colwellia psychrerythraea (strain 34H / ATCC BAA-681) (Vibrio psychroerythus): gpmI, 2,3-bisphosphoglycerate-independent phosphoglycerate mutase (Q47VY2; by sequence model)
- Coprothermobacter proteolyticus (strain ATCC 35245 / DSM 5265 / OCM 4 / BT): gpmA, 2,3-bisphosphoglycerate-dependent phosphoglycerate mutase (B5Y7Q7; by sequence model)
- Corynebacterium diphtheriae (strain ATCC 700971 / NCTC 13129 / Biotype gravis): gpmA, 2,3-bisphosphoglycerate-dependent phosphoglycerate mutase (Q6NJL2; by sequence model)
- Corynebacterium efficiens (strain DSM 44549 / YS-314 / AJ 12310 / JCM 11189 / NBRC 100395): gpmA, 2,3-bisphosphoglycerate-dependent phosphoglycerate mutase (Q8FSH0; by sequence model)
- Corynebacterium glutamicum (strain ATCC 13032 / DSM 20300 / JCM 1318 / BCRC 11384 / CCUG 27702 / LMG 3730 / NBRC 12168 / NCIMB 10025 / NRRL B-2784 / 534): gpmA, 2,3-bisphosphoglycerate-dependent phosphoglycerate mutase (Q8NTA5; by sequence model)
- Corynebacterium glutamicum (strain R): gpmA, 2,3-bisphosphoglycerate-dependent phosphoglycerate mutase (A4QB41; by sequence model)
- Corynebacterium jeikeium (strain K411): gpmA, 2,3-bisphosphoglycerate-dependent phosphoglycerate mutase (Q4JSW4; by sequence model)
- Corynebacterium kroppenstedtii (strain DSM 44385 / JCM 11950 / CIP 105744 / CCUG 35717): gpmA, 2,3-bisphosphoglycerate-dependent phosphoglycerate mutase (C4LLD4; by sequence model)
- Coxiella burnetii (strain Dugway 5J108-111): gpmI, 2,3-bisphosphoglycerate-independent phosphoglycerate mutase (A9KF70; by sequence model)
- Coxiella burnetii (strain RSA 331 / Henzerling II): gpmI, 2,3-bisphosphoglycerate-independent phosphoglycerate mutase (A9N970; by sequence model)
- Coxiella burnetii (strain RSA 493 / Nine Mile phase I): gpmI, 2,3-bisphosphoglycerate-independent phosphoglycerate mutase (Q83BH2; by sequence model)
- Cronobacter sakazakii (strain ATCC BAA-894) (Enterobacter sakazakii): gpmI, 2,3-bisphosphoglycerate-independent phosphoglycerate mutase (A7MID1; by sequence model); gpmB, Probable phosphoglycerate mutase GpmB (A7MIJ0; by sequence model); gpmA, 2,3-bisphosphoglycerate-dependent phosphoglycerate mutase (A7MIX7; by sequence model)
- Cupriavidus necator (strain ATCC 17699 / DSM 428 / KCTC 22496 / NCIMB 10442 / H16 / Stanier 337) (Ralstonia eutropha): gpmA, 2,3-bisphosphoglycerate-dependent phosphoglycerate mutase (Q0KET8; by sequence model)
- Cupriavidus pinatubonensis (strain JMP 134 / LMG 1197) (Cupriavidus necator (strain JMP 134)): gpmA, 2,3-bisphosphoglycerate-dependent phosphoglycerate mutase (Q476J7; by sequence model)
- Cupriavidus taiwanensis (strain DSM 17343 / BCRC 17206 / CCUG 44338 / CIP 107171 / LMG 19424 / R1) (Ralstonia taiwanensis (strain LMG 19424)): gpmA, 2,3-bisphosphoglycerate-dependent phosphoglycerate mutase (B2AGP7; by sequence model)
- Cutibacterium acnes (strain DSM 16379 / KPA171202) (Propionibacterium acnes): gpmA, 2,3-bisphosphoglycerate-dependent phosphoglycerate mutase (Q6AAU8; by sequence model)
- Cyanothece sp. (strain PCC 7425 / ATCC 29141): gpmI, 2,3-bisphosphoglycerate-independent phosphoglycerate mutase (B8HVP2; by sequence model)
- Cytophaga hutchinsonii (strain ATCC 33406 / DSM 1761 / CIP 103989 / NBRC 15051 / NCIMB 9469 / D465): gpmA, 2,3-bisphosphoglycerate-dependent phosphoglycerate mutase (Q11SV1; by sequence model)
- Deinococcus geothermalis (strain DSM 11300 / CIP 105573 / AG-3a): apgM, Probable 2,3-bisphosphoglycerate-independent phosphoglycerate mutase (Q1IW58; by sequence model)
- Deinococcus radiodurans (strain ATCC 13939 / DSM 20539 / JCM 16871 / CCUG 27074 / LMG 4051 / NBRC 15346 / NCIMB 9279 / VKM B-1422 / R1): apgM, Probable 2,3-bisphosphoglycerate-independent phosphoglycerate mutase (Q9RSA0; by sequence model)
- Delftia acidovorans (strain DSM 14801 / SPH-1): gpmA, 2,3-bisphosphoglycerate-dependent phosphoglycerate mutase (A9BUZ3; by sequence model)
- Desulforudis audaxviator (strain MP104C): gpmI, 2,3-bisphosphoglycerate-independent phosphoglycerate mutase (B1I0X9; by sequence model)
- Dichelobacter nodosus (strain VCS1703A): gpmA, 2,3-bisphosphoglycerate-dependent phosphoglycerate mutase (A5EV29; by sequence model)
- Dictyostelium discoideum (Social amoeba): gpmA, Probable phosphoglycerate mutase (Q54NE6; by similarity)
- Dinoroseobacter shibae (strain DSM 16493 / NCIMB 14021 / DFL 12): gpmI, 2,3-bisphosphoglycerate-independent phosphoglycerate mutase (A8LKJ5; by sequence model)
- Ectopseudomonas mendocina (strain ymp) (Pseudomonas mendocina): gpmI, 2,3-bisphosphoglycerate-independent phosphoglycerate mutase (A4Y077; by sequence model)
- Edwardsiella ictaluri (strain 93-146): gpmA, 2,3-bisphosphoglycerate-dependent phosphoglycerate mutase (C5BEL3; by sequence model)
- Ehrlichia canis (strain Jake): gpmI, 2,3-bisphosphoglycerate-independent phosphoglycerate mutase (Q3YRU6; by sequence model)
- Ehrlichia chaffeensis (strain ATCC CRL-10679 / Arkansas): gpmI, 2,3-bisphosphoglycerate-independent phosphoglycerate mutase (Q2GGW3; by sequence model)
- Ehrlichia ruminantium (strain Gardel): gpmI, 2,3-bisphosphoglycerate-independent phosphoglycerate mutase (Q5FFL8; by sequence model)
- Ehrlichia ruminantium (strain Welgevonden): gpmI, 2,3-bisphosphoglycerate-independent phosphoglycerate mutase (Q5HB16; by sequence model)
- Elusimicrobium minutum (strain Pei191): gpmA, 2,3-bisphosphoglycerate-dependent phosphoglycerate mutase (B2KBU4; by sequence model)
- Endomicrobium trichonymphae: gpmA, 2,3-bisphosphoglycerate-dependent phosphoglycerate mutase (B1GZZ1; by sequence model)
- Enterobacter sp. (strain 638): gpmI, 2,3-bisphosphoglycerate-independent phosphoglycerate mutase (A4W533; by sequence model); gpmB, Probable phosphoglycerate mutase GpmB (A4W6B3; by sequence model); gpmA, 2,3-bisphosphoglycerate-dependent phosphoglycerate mutase (A4W897; by sequence model)
- Enterococcus faecalis (strain ATCC 700802 / V583): gpmA, 2,3-bisphosphoglycerate-dependent phosphoglycerate mutase (Q839H4; by sequence model)
- Erwinia tasmaniensis (strain DSM 17950 / CFBP 7177 / CIP 109463 / NCPPB 4357 / Et1/99): gpmA, 2,3-bisphosphoglycerate-dependent phosphoglycerate mutase (B2VBS6; by sequence model); gpmB, Probable phosphoglycerate mutase GpmB (B2VH13; by sequence model)
- Erythrobacter litoralis (strain HTCC2594): gpmA, 2,3-bisphosphoglycerate-dependent phosphoglycerate mutase (Q2N682; by sequence model)
- Escherichia coli (strain 55989 / EAEC): gpmA, 2,3-bisphosphoglycerate-dependent phosphoglycerate mutase (B7LAF6; by sequence model); gpmB, Probable phosphoglycerate mutase GpmB (B7LEP1; by sequence model)
- Escherichia coli (strain ATCC 8739 / DSM 1576 / NBRC 3972 / NCIMB 8545 / WDCM 00012 / Crooks): gpmB, Probable phosphoglycerate mutase GpmB (B1IS24; by sequence model); gpmA, 2,3-bisphosphoglycerate-dependent phosphoglycerate mutase (B1IXY1; by sequence model); gpmI, 2,3-bisphosphoglycerate-independent phosphoglycerate mutase (B1IZH8; by sequence model)
- Escherichia coli (strain K12 / DH10B): gpmA, 2,3-bisphosphoglycerate-dependent phosphoglycerate mutase (B1X786; by sequence model); gpmB, Probable phosphoglycerate mutase GpmB (B1XFK5; by sequence model)
- Escherichia coli (strain K12 / MC4100 / BW2952): gpmB, Probable phosphoglycerate mutase GpmB (C4ZT77; by sequence model); gpmA, 2,3-bisphosphoglycerate-dependent phosphoglycerate mutase (C4ZXS6; by sequence model)
- Escherichia coli (strain SE11): gpmB, Probable phosphoglycerate mutase GpmB (B6I6P3; by sequence model); gpmA, 2,3-bisphosphoglycerate-dependent phosphoglycerate mutase (B6I7Q9; by sequence model)
- Escherichia coli (strain SMS-3-5 / SECEC): gpmB, Probable phosphoglycerate mutase GpmB (B1LEK2; by sequence model); gpmA, 2,3-bisphosphoglycerate-dependent phosphoglycerate mutase (B1LM46; by sequence model)
- Escherichia coli (strain UTI89 / UPEC): gpmB, Probable phosphoglycerate mutase GpmB (Q1R246; by sequence model)
- Escherichia coli O127:H6 (strain E2348/69 / EPEC): gpmA, 2,3-bisphosphoglycerate-dependent phosphoglycerate mutase (B7ULM8; by sequence model)
- Escherichia coli O139:H28 (strain E24377A / ETEC): gpmA, 2,3-bisphosphoglycerate-dependent phosphoglycerate mutase (A7ZJD0; by sequence model); gpmI, 2,3-bisphosphoglycerate-independent phosphoglycerate mutase (A7ZTG6; by sequence model); gpmB, Probable phosphoglycerate mutase GpmB (A7ZVT7; by sequence model)
- Escherichia coli O157:H7: gpmB, Probable phosphoglycerate mutase GpmB (P0A7A3; by sequence model); gpmA, 2,3-bisphosphoglycerate-dependent phosphoglycerate mutase (P62709; by sequence model); gpmI, 2,3-bisphosphoglycerate-independent phosphoglycerate mutase (Q8XDE9; by sequence model)
- Escherichia coli O157:H7 (strain EC4115 / EHEC): gpmA, 2,3-bisphosphoglycerate-dependent phosphoglycerate mutase (B5YRF2; by sequence model); gpmB, Probable phosphoglycerate mutase GpmB (B5Z4S7; by sequence model)
- Escherichia coli O17:K52:H18 (strain UMN026 / ExPEC): gpmA, 2,3-bisphosphoglycerate-dependent phosphoglycerate mutase (B7N9Z7; by sequence model); gpmB, Probable phosphoglycerate mutase GpmB (B7NH70; by sequence model)
- Escherichia coli O1:K1 / APEC: gpmA, 2,3-bisphosphoglycerate-dependent phosphoglycerate mutase (A1A8Z8; by sequence model); gpmI, 2,3-bisphosphoglycerate-independent phosphoglycerate mutase (A1AHE9; by sequence model); gpmB, Probable phosphoglycerate mutase GpmB (A1AJW4; by sequence model)
- Escherichia coli O45:K1 (strain S88 / ExPEC): gpmA, 2,3-bisphosphoglycerate-dependent phosphoglycerate mutase (B7MGL2; by sequence model); gpmB, Probable phosphoglycerate mutase GpmB (B7MNK4; by sequence model)
- Escherichia coli O6:H1 (strain CFT073 / ATCC 700928 / UPEC): gpmA, 2,3-bisphosphoglycerate-dependent phosphoglycerate mutase (P62708; by sequence model); gpmB, Probable phosphoglycerate mutase GpmB (Q8FA40; by sequence model); gpmI, 2,3-bisphosphoglycerate-independent phosphoglycerate mutase (Q8FCA6; by sequence model)
- Escherichia coli O6:K15:H31 (strain 536 / UPEC): gpmB, Probable phosphoglycerate mutase GpmB (Q0T8R6; by sequence model); gpmI, 2,3-bisphosphoglycerate-independent phosphoglycerate mutase (Q0TBJ4; by sequence model); gpmA, 2,3-bisphosphoglycerate-dependent phosphoglycerate mutase (Q0TJU6; by sequence model)
- Escherichia coli O7:K1 (strain IAI39 / ExPEC): gpmA, 2,3-bisphosphoglycerate-dependent phosphoglycerate mutase (B7NNH7; by sequence model); gpmB, Probable phosphoglycerate mutase GpmB (B7NW76; by sequence model)
- Escherichia coli O8 (strain IAI1): gpmB, Probable phosphoglycerate mutase GpmB (B7LXV9; by sequence model); gpmA, 2,3-bisphosphoglycerate-dependent phosphoglycerate mutase (B7M6B8; by sequence model)
- Escherichia coli O81 (strain ED1a): gpmA, 2,3-bisphosphoglycerate-dependent phosphoglycerate mutase (B7MPN9; by sequence model); gpmB, Probable phosphoglycerate mutase GpmB (B7MTE3; by sequence model)
- Escherichia coli O9:H4 (strain HS): gpmA, 2,3-bisphosphoglycerate-dependent phosphoglycerate mutase (A7ZY11; by sequence model); gpmI, 2,3-bisphosphoglycerate-independent phosphoglycerate mutase (A8A677; by sequence model); gpmB, Probable phosphoglycerate mutase GpmB (A8A8C4; by sequence model)
- Escherichia fergusonii (strain ATCC 35469 / DSM 13698 / CCUG 18766 / IAM 14443 / JCM 21226 / LMG 7866 / NBRC 102419 / NCTC 12128 / CDC 0568-73): gpmA, 2,3-bisphosphoglycerate-dependent phosphoglycerate mutase (B7LK04; by sequence model); gpmB, Probable phosphoglycerate mutase GpmB (B7LNT7; by sequence model)
- Flavobacterium johnsoniae (strain ATCC 17061 / DSM 2064 / JCM 8514 / BCRC 14874 / CCUG 350202 / NBRC 14942 / NCIMB 11054 / UW101) (Cytophaga johnsonae): gpmI, 2,3-bisphosphoglycerate-independent phosphoglycerate mutase (A5FJ26; by sequence model)
- Flavobacterium psychrophilum (strain ATCC 49511 / DSM 21280 / CIP 103535 / JIP02/86): gpmI, 2,3-bisphosphoglycerate-independent phosphoglycerate mutase (A6H1H2; by sequence model)
- Francisella philomiragia subsp. philomiragia (strain ATCC 25017 / CCUG 19701 / FSC 153 / O#319-036): gpmI, 2,3-bisphosphoglycerate-independent phosphoglycerate mutase (B0TYM8; by sequence model)
- Francisella tularensis subsp. holarctica (strain FTNF002-00 / FTA): gpmI, 2,3-bisphosphoglycerate-independent phosphoglycerate mutase (A7NDJ7; by sequence model)
- Francisella tularensis subsp. holarctica (strain LVS): gpmI, 2,3-bisphosphoglycerate-independent phosphoglycerate mutase (Q2A2B1; by sequence model)
- Francisella tularensis subsp. holarctica (strain OSU18): gpmI, 2,3-bisphosphoglycerate-independent phosphoglycerate mutase (Q0BKX8; by sequence model)
- Francisella tularensis subsp. novicida (strain ATCC 15482 / CCUG 33449 / U112): gpmI, 2,3-bisphosphoglycerate-independent phosphoglycerate mutase (A0Q5M6; by sequence model)
- Francisella tularensis subsp. tularensis (strain FSC 198): gpmI, 2,3-bisphosphoglycerate-independent phosphoglycerate mutase (Q14GR4; by sequence model)
- Francisella tularensis subsp. tularensis (strain SCHU S4 / Schu 4): gpmI, 2,3-bisphosphoglycerate-independent phosphoglycerate mutase (Q5NFB1; by sequence model)
- Francisella tularensis subsp. tularensis (strain WY96-3418): gpmI, 2,3-bisphosphoglycerate-independent phosphoglycerate mutase (A4IZ68; by sequence model)
- Frankia alni (strain DSM 45986 / CECT 9034 / ACN14a): gpmA, 2,3-bisphosphoglycerate-dependent phosphoglycerate mutase (Q0RS35; by sequence model)
- Fusobacterium nucleatum subsp. nucleatum (strain ATCC 25586 / DSM 15643 / BCRC 10681 / CIP 101130 / JCM 8532 / KCTC 2640 / LMG 13131 / VPI 4355): gpmA, 2,3-bisphosphoglycerate-dependent phosphoglycerate mutase (Q8RFG9; by sequence model)
- Gallus gallus (Chicken): PGAM1, Phosphoglycerate mutase 1 (Q5ZLN1; physiological direction left-to-right and right-to-left; by similarity)
- Geobacillus kaustophilus (strain HTA426): gpmI, 2,3-bisphosphoglycerate-independent phosphoglycerate mutase (Q5KVE6; by sequence model)
- Geobacillus thermodenitrificans (strain NG80-2): gpmI, 2,3-bisphosphoglycerate-independent phosphoglycerate mutase (A4ISP5; by sequence model)
- Geobacter metallireducens (strain ATCC 53774 / DSM 7210 / GS-15): gpmA, 2,3-bisphosphoglycerate-dependent phosphoglycerate mutase (Q39V40; by sequence model)
- Geobacter sp. (strain M21): gpmA, 2,3-bisphosphoglycerate-dependent phosphoglycerate mutase (C6E639; by sequence model)
- Geobacter sulfurreducens (strain ATCC 51573 / DSM 12127 / PCA): gpmI, 2,3-bisphosphoglycerate-independent phosphoglycerate mutase (Q747Q8; by sequence model); apgM, Probable 2,3-bisphosphoglycerate-independent phosphoglycerate mutase (Q74C57; by sequence model); gpmA, 2,3-bisphosphoglycerate-dependent phosphoglycerate mutase (Q74CR0; by sequence model)
- Gillisella ampelina (strain ATCC BAA-846 / DSM 112012 / S4) (Agrobacterium vitis): gpmA, 2,3-bisphosphoglycerate-dependent phosphoglycerate mutase (B9JYQ2; by sequence model)
- Glaesserella parasuis serovar 5 (strain SH0165) (Haemophilus parasuis): gpmA, 2,3-bisphosphoglycerate-dependent phosphoglycerate mutase (B8F5J4; by sequence model)
- Gloeobacter violaceus (strain ATCC 29082 / PCC 7421): gpmA2, 2,3-bisphosphoglycerate-dependent phosphoglycerate mutase 2 (Q7NJF7; by sequence model); gpmA1, 2,3-bisphosphoglycerate-dependent phosphoglycerate mutase 1 (Q7NK82; by sequence model); gpmI, 2,3-bisphosphoglycerate-independent phosphoglycerate mutase (Q7NMK9; by sequence model)
- Gloeothece citriformis (strain PCC 7424) (Cyanothece sp. (strain PCC 7424)): gpmI, 2,3-bisphosphoglycerate-independent phosphoglycerate mutase (B7KGG1; by sequence model); gpmA, 2,3-bisphosphoglycerate-dependent phosphoglycerate mutase (B7KIT8; by sequence model)
- Gluconobacter oxydans (strain 621H) (Gluconobacter suboxydans): gpmI, 2,3-bisphosphoglycerate-independent phosphoglycerate mutase (Q5FU33; by sequence model)
- Gracilaria tenuistipitata var. liui (Red alga): gpmI, 2,3-bisphosphoglycerate-independent phosphoglycerate mutase (Q6B8L5; by sequence model)
- Haemophilus ducreyi (strain 35000HP / ATCC 700724): gpmA, 2,3-bisphosphoglycerate-dependent phosphoglycerate mutase (Q7VL28; by sequence model)
- Haemophilus influenzae (strain 86-028NP): gpmA, 2,3-bisphosphoglycerate-dependent phosphoglycerate mutase (Q4QME2; by sequence model)
- Haemophilus influenzae (strain ATCC 51907 / DSM 11121 / KW20 / Rd): gpmA, 2,3-bisphosphoglycerate-dependent phosphoglycerate mutase (P44865; by sequence model)
- Haemophilus influenzae (strain PittEE): gpmA, 2,3-bisphosphoglycerate-dependent phosphoglycerate mutase (A5UDW8; by sequence model)
- Haemophilus influenzae (strain PittGG): gpmA, 2,3-bisphosphoglycerate-dependent phosphoglycerate mutase (A5UHR1; by sequence model)
- Hahella chejuensis (strain KCTC 2396): gpmI, 2,3-bisphosphoglycerate-independent phosphoglycerate mutase (Q2SMA7; by sequence model)
- Halalkalibacterium halodurans (strain ATCC BAA-125 / DSM 18197 / FERM 7344 / JCM 9153 / C-125) (Bacillus halodurans): gpmI, 2,3-bisphosphoglycerate-independent phosphoglycerate mutase (Q9K716; by sequence model)
- Haloarcula marismortui (strain ATCC 43049 / DSM 3752 / JCM 8966 / VKM B-1809) (Halobacterium marismortui): gpmI, 2,3-bisphosphoglycerate-independent phosphoglycerate mutase (Q5UXB9; by sequence model)
- Halobacterium salinarum (strain ATCC 700922 / JCM 11081 / NRC-1) (Halobacterium halobium): gpmI, 2,3-bisphosphoglycerate-independent phosphoglycerate mutase (Q9HNY7; by sequence model)
- Haloquadratum walsbyi (strain DSM 16790 / HBSQ001): gpmI, 2,3-bisphosphoglycerate-independent phosphoglycerate mutase (Q18GK9; by sequence model)
- Halorhodospira halophila (strain DSM 244 / SL1) (Ectothiorhodospira halophila (strain DSM 244 / SL1)): gpmA, 2,3-bisphosphoglycerate-dependent phosphoglycerate mutase (A1WWH7; by sequence model)
- Halothermothrix orenii (strain H 168 / OCM 544 / DSM 9562): gpmI, 2,3-bisphosphoglycerate-independent phosphoglycerate mutase (B8CYG0; by sequence model)
- Hamiltonella defensa subsp. Acyrthosiphon pisum (strain 5AT): gpmA, 2,3-bisphosphoglycerate-dependent phosphoglycerate mutase (C4K389; by sequence model)
- Helicobacter acinonychis (strain Sheeba): gpmI, 2,3-bisphosphoglycerate-independent phosphoglycerate mutase (Q17X03; by sequence model)
- Helicobacter hepaticus (strain ATCC 51449 / 3B1): gpmI, 2,3-bisphosphoglycerate-independent phosphoglycerate mutase (Q7VGZ8; by sequence model)
- Helicobacter pylori (strain ATCC 700392 / 26695) (Campylobacter pylori): gpmI, 2,3-bisphosphoglycerate-independent phosphoglycerate mutase (P56196; by sequence model)
- Helicobacter pylori (strain HPAG1): gpmI, 2,3-bisphosphoglycerate-independent phosphoglycerate mutase (Q1CSQ0; by sequence model)
- Helicobacter pylori (strain J99 / ATCC 700824) (Campylobacter pylori J99): gpmI, 2,3-bisphosphoglycerate-independent phosphoglycerate mutase (Q9ZKM7; by sequence model)
- Herpetosiphon aurantiacus (strain ATCC 23779 / DSM 785 / 114-95): gpmI, 2,3-bisphosphoglycerate-independent phosphoglycerate mutase (A9AYE8; by sequence model)
- Histophilus somni (strain 129Pt) (Haemophilus somnus): gpmA, 2,3-bisphosphoglycerate-dependent phosphoglycerate mutase (Q0I4D8; by sequence model)
- Histophilus somni (strain 2336) (Haemophilus somnus): gpmA, 2,3-bisphosphoglycerate-dependent phosphoglycerate mutase (B0US27; by sequence model)
- Hydrogenobaculum sp. (strain Y04AAS1): gpmA, 2,3-bisphosphoglycerate-dependent phosphoglycerate mutase (B4U616; by sequence model)
- Hydrogenovibrio crunogenus (strain DSM 25203 / XCL-2) (Thiomicrospira crunogena): gpmI, 2,3-bisphosphoglycerate-independent phosphoglycerate mutase (Q31E77; by sequence model)
- Hyphomonas neptunium (strain ATCC 15444): gpmA, 2,3-bisphosphoglycerate-dependent phosphoglycerate mutase (Q0C678; by sequence model)
- Idiomarina loihiensis (strain ATCC BAA-735 / DSM 15497 / L2-TR): gpmI, 2,3-bisphosphoglycerate-independent phosphoglycerate mutase (Q5QZA9; by sequence model)
- Ignicoccus hospitalis (strain KIN4/I / DSM 18386 / JCM 14125): apgM, 2,3-bisphosphoglycerate-independent phosphoglycerate mutase (A8AC98; by sequence model)
- Klebsiella pneumoniae subsp. pneumoniae (strain ATCC 700721 / MGH 78578): gpmA, 2,3-bisphosphoglycerate-dependent phosphoglycerate mutase (A6T6I3; by sequence model); gpmB, Probable phosphoglycerate mutase GpmB (A6TI09; by sequence model)
- Klebsiella variicola (strain 342) (Klebsiella pneumoniae): gpmA, 2,3-bisphosphoglycerate-dependent phosphoglycerate mutase (B5XZB2; by sequence model); gpmB, Probable phosphoglycerate mutase GpmB (B5Y264; by sequence model)
- Koribacter versatilis (strain Ellin345): gpmI, 2,3-bisphosphoglycerate-independent phosphoglycerate mutase (Q1ISS4; by sequence model)
- Lachnoclostridium phytofermentans (strain ATCC 700394 / DSM 18823 / ISDg) (Clostridium phytofermentans): gpmA, 2,3-bisphosphoglycerate-dependent phosphoglycerate mutase (A9KN01; by sequence model); gpmI, 2,3-bisphosphoglycerate-independent phosphoglycerate mutase (A9KPF4; by sequence model)
- Lactiplantibacillus plantarum (strain ATCC BAA-793 / NCIMB 8826 / WCFS1) (Lactobacillus plantarum): gpmA2, 2,3-bisphosphoglycerate-dependent phosphoglycerate mutase 2 (Q88T35; by sequence model); gpmA1, 2,3-bisphosphoglycerate-dependent phosphoglycerate mutase 1 (Q88YY8; by sequence model)
- Lactobacillus acidophilus (strain ATCC 700396 / NCK56 / N2 / NCFM): gpmA, 2,3-bisphosphoglycerate-dependent phosphoglycerate mutase (Q5FMJ3; by sequence model)
- Lactobacillus johnsonii (strain CNCM I-12250 / La1 / NCC 533): gpmA2, 2,3-bisphosphoglycerate-dependent phosphoglycerate mutase 2 (Q74L45; by sequence model); gpmA1, 2,3-bisphosphoglycerate-dependent phosphoglycerate mutase 1 (Q74LL9; by sequence model)
- Lactococcus lactis subsp. cremoris (strain MG1363): gpmA, 2,3-bisphosphoglycerate-dependent phosphoglycerate mutase (A2RI67; by sequence model)
- Lactococcus lactis subsp. cremoris (strain SK11): gpmA, 2,3-bisphosphoglycerate-dependent phosphoglycerate mutase (Q031Y3; by sequence model)
- Lactococcus lactis subsp. lactis (strain IL1403) (Streptococcus lactis): gpmA, 2,3-bisphosphoglycerate-dependent phosphoglycerate mutase (Q9CIM0; by sequence model)
- Laribacter hongkongensis (strain HLHK9): gpmI, 2,3-bisphosphoglycerate-independent phosphoglycerate mutase (C1DDB1; by sequence model)
- Latilactobacillus sakei subsp. sakei (strain 23K) (Lactobacillus sakei subsp. sakei): gpmA2, 2,3-bisphosphoglycerate-dependent phosphoglycerate mutase 2 (Q38Z74; by sequence model); gpmA1, 2,3-bisphosphoglycerate-dependent phosphoglycerate mutase 1 (Q38ZH8; by sequence model)
- Lawsonia intracellularis (strain PHE/MN1-00): gpmI, 2,3-bisphosphoglycerate-independent phosphoglycerate mutase (Q1MPK8; by sequence model)
- Legionella pneumophila (strain Corby): gpmI, 2,3-bisphosphoglycerate-independent phosphoglycerate mutase (A5IH96; by sequence model)
- Legionella pneumophila (strain Lens): gpmI, 2,3-bisphosphoglycerate-independent phosphoglycerate mutase (Q5WZ43; by sequence model)
- Legionella pneumophila (strain Paris): gpmI, 2,3-bisphosphoglycerate-independent phosphoglycerate mutase (Q5X7P2; by sequence model)
- Legionella pneumophila subsp. pneumophila (strain Philadelphia 1 / ATCC 33152 / DSM 7513): gpmI, 2,3-bisphosphoglycerate-independent phosphoglycerate mutase (Q5ZY71; by sequence model)
- Leifsonia xyli subsp. xyli (strain CTCB07): gpmA, 2,3-bisphosphoglycerate-dependent phosphoglycerate mutase (Q6ADH3; by sequence model)
- Leptospira interrogans serogroup Icterohaemorrhagiae serovar Lai (strain 56601): gpmI, Probable 2,3-bisphosphoglycerate-independent phosphoglycerate mutase (P59173; by similarity)
- Leptospira interrogans serogroup Icterohaemorrhagiae serovar copenhageni (strain Fiocruz L1-130): gpmI, Probable 2,3-bisphosphoglycerate-independent phosphoglycerate mutase (Q72VB8; by similarity)
- Leptothrix cholodnii (strain ATCC 51168 / LMG 8142 / SP-6) (Leptothrix discophora (strain SP-6)): gpmA, 2,3-bisphosphoglycerate-dependent phosphoglycerate mutase (B1Y3R5; by sequence model)
- Listeria innocua serovar 6a (strain ATCC BAA-680 / CLIP 11262): gpmI, 2,3-bisphosphoglycerate-independent phosphoglycerate mutase (Q928I2; by sequence model); gpmA, 2,3-bisphosphoglycerate-dependent phosphoglycerate mutase (Q929G8; by sequence model)
- Listeria monocytogenes serotype 4a (strain HCC23): gpmA, 2,3-bisphosphoglycerate-dependent phosphoglycerate mutase (B8DFA5; by sequence model)
- Listeria monocytogenes serotype 4b (strain CLIP80459): gpmA, 2,3-bisphosphoglycerate-dependent phosphoglycerate mutase (C1KXG0; by sequence model)
- Listeria monocytogenes serotype 4b (strain F2365): gpmI, 2,3-bisphosphoglycerate-independent phosphoglycerate mutase (Q71WX0; by sequence model); gpmA, 2,3-bisphosphoglycerate-dependent phosphoglycerate mutase (Q71XG0; by sequence model)
- Listeria monocytogenes serovar 1/2a (strain ATCC BAA-679 / EGD-e): gpmI, 2,3-bisphosphoglycerate-independent phosphoglycerate mutase (Q8Y4I4; by sequence model); gpmA, 2,3-bisphosphoglycerate-dependent phosphoglycerate mutase (Q8Y571; by sequence model)
- Listeria welshimeri serovar 6b (strain ATCC 35897 / DSM 20650 / CCUG 15529 / CIP 8149 / NCTC 11857 / SLCC 5334 / V8): gpmA, 2,3-bisphosphoglycerate-dependent phosphoglycerate mutase (A0AKV8; by sequence model); gpmI, 2,3-bisphosphoglycerate-independent phosphoglycerate mutase (A0ALE0; by sequence model)
- Macaca fascicularis (Crab-eating macaque) (Cynomolgus monkey): BPGM, Bisphosphoglycerate mutase (Q4R6L7; by similarity)
- Magnetococcus marinus (strain ATCC BAA-1437 / JCM 17883 / MC-1): gpmI, 2,3-bisphosphoglycerate-independent phosphoglycerate mutase (A0LDF3; by sequence model)
- Malacoplasma penetrans (strain HF-2) (Mycoplasma penetrans): gpmI, 2,3-bisphosphoglycerate-independent phosphoglycerate mutase (Q8EW33; by sequence model)
- Mannheimia succiniciproducens (strain KCTC 0769BP / MBEL55E): gpmA, 2,3-bisphosphoglycerate-dependent phosphoglycerate mutase (Q65Q32; by sequence model)
- Maricaulis maris (strain MCS10) (Caulobacter maris): gpmA, 2,3-bisphosphoglycerate-dependent phosphoglycerate mutase (Q0ALQ9; by sequence model)
- Mesembryanthemum crystallinum (Common ice plant) (Cryophytum crystallinum): PGM1, 2,3-bisphosphoglycerate-independent phosphoglycerate mutase (Q42908)
- Mesomycoplasma hyopneumoniae (strain 232) (Mycoplasma hyopneumoniae): gpmI, 2,3-bisphosphoglycerate-independent phosphoglycerate mutase (Q5ZZU2; by sequence model)
- Mesomycoplasma hyopneumoniae (strain 7448) (Mycoplasma hyopneumoniae): gpmI, 2,3-bisphosphoglycerate-independent phosphoglycerate mutase (Q4A7D1; by sequence model)
- Mesomycoplasma hyopneumoniae (strain J / ATCC 25934 / NCTC 10110) (Mycoplasma hyopneumoniae): gpmI, 2,3-bisphosphoglycerate-independent phosphoglycerate mutase (Q4A992; by sequence model)
- Mesoplasma florum (strain ATCC 33453 / NBRC 100688 / NCTC 11704 / L1) (Acholeplasma florum): gpmI, 2,3-bisphosphoglycerate-independent phosphoglycerate mutase (Q6F0W3; by sequence model)
- Mesorhizobium japonicum (strain LMG 29417 / CECT 9101 / MAFF 303099) (Mesorhizobium loti (strain MAFF 303099)): gpmA, 2,3-bisphosphoglycerate-dependent phosphoglycerate mutase (Q98DM0; by sequence model)
- Metallosphaera sedula (strain ATCC 51363 / DSM 5348 / JCM 9185 / NBRC 15509 / TH2): apgM, 2,3-bisphosphoglycerate-independent phosphoglycerate mutase (A4YIX4; by sequence model)
- Metamycoplasma hominis (strain ATCC 23114 / DSM 25592 / NBRC 14850 / NCTC 10111 / PG21) (Mycoplasma hominis): gpmI, 2,3-bisphosphoglycerate-independent phosphoglycerate mutase (Q6Y8Q8; by sequence model)
- Methanobrevibacter smithii (strain ATCC 35061 / DSM 861 / OCM 144 / PS): apgM, 2,3-bisphosphoglycerate-independent phosphoglycerate mutase (A5UKY4; by sequence model)
- Methanococcoides burtonii (strain DSM 6242 / NBRC 107633 / OCM 468 / ACE-M): apgM, 2,3-bisphosphoglycerate-independent phosphoglycerate mutase (Q12UL5; by sequence model); gpmI, 2,3-bisphosphoglycerate-independent phosphoglycerate mutase (Q12UT0; by sequence model)
- Methanococcus aeolicus (strain ATCC BAA-1280 / DSM 17508 / OCM 812 / Nankai-3): apgM, 2,3-bisphosphoglycerate-independent phosphoglycerate mutase (A6UTF2; by sequence model)
- Methanococcus maripaludis (strain C5 / ATCC BAA-1333): apgM, 2,3-bisphosphoglycerate-independent phosphoglycerate mutase (A4FW85; by sequence model)
- Methanococcus maripaludis (strain C6 / ATCC BAA-1332): apgM, 2,3-bisphosphoglycerate-independent phosphoglycerate mutase (A9A9M4; by sequence model)
- Methanococcus maripaludis (strain C7 / ATCC BAA-1331): apgM, 2,3-bisphosphoglycerate-independent phosphoglycerate mutase (A6VH25; by sequence model)
- Methanococcus maripaludis (strain DSM 14266 / JCM 13030 / NBRC 101832 / S2 / LL): apgM, 2,3-bisphosphoglycerate-independent phosphoglycerate mutase (Q6LXB3; by sequence model)
- Methanococcus vannielii (strain ATCC 35089 / DSM 1224 / JCM 13029 / OCM 148 / SB): apgM, 2,3-bisphosphoglycerate-independent phosphoglycerate mutase (A6UQ84; by sequence model); gpmA, 2,3-bisphosphoglycerate-dependent phosphoglycerate mutase (A6US15; by sequence model)
- Methanocorpusculum labreanum (strain ATCC 43576 / DSM 4855 / Z): apgM, 2,3-bisphosphoglycerate-independent phosphoglycerate mutase (A2SR62; by sequence model)
- Methanoculleus marisnigri (strain ATCC 35101 / DSM 1498 / JR1): apgM, 2,3-bisphosphoglycerate-independent phosphoglycerate mutase (A3CSK8; by sequence model)
